Organism: Homo sapiens
Source: CollecTRI2
Regulator class: DNA-binding transcription factor
Content: signed links from curated resources and from text mining of abstracts (ExTRI2); counts in brackets are statements of an increase or a decrease

Activated targets (61):
- AKT1 (AKT serine/threonine kinase 1): ExTRI2 (3 up, 0 down); PMID 27626683, 32007952
- ALOX15 (arachidonate 15-lipoxygenase): ExTRI2 (2 up, 0 down); PMID 23285160
- ANO1 (anoctamin 1): ExTRI2 (2 up, 0 down); PMID 36222132
- AR (androgen receptor): ExTRI2 (3 up, 0 down); PMID 24174655, 33708629
- ASCL2 (achaete-scute family bHLH transcription factor 2): ExTRI2 (3 up, 0 down); PMID 29746925
- BCL2 (BCL2 apoptosis regulator): ExTRI2; PMID 32705243
- BCL2L1 (BCL2 like 1): ExTRI2; PMID 32705243
- BCLAF1 (BCL2 associated transcription factor 1): ExTRI2 (3 up, 0 down); PMID 26676636
- BIRC3 (baculoviral IAP repeat containing 3): ExTRI2 (2 up, 0 down); PMID 31417652
- CCNA1 (cyclin A1): ExTRI2 (2 up, 0 down); PMID 27569210
- CCND1 (cyclin D1): ExTRI2 (3 up, 0 down); PMID 35406445
- CCND3 (cyclin D3): ExTRI2 (3 up, 0 down); PMID 35406445
- CCNG1 (cyclin G1): ExTRI2 (2 up, 0 down); PMID 19472189, 20957523
- CDH2 (cadherin 2): ExTRI2 (2 up, 0 down); PMID 34621667, 36116234
- CDK2 (cyclin dependent kinase 2): ExTRI2 (5 up, 0 down); PMID 30842588, 36116234, 33773404, 19472189, 20957523
- CDKN1A (cyclin dependent kinase inhibitor 1A): ExTRI2 (3 up, 0 down); PMID 32779886
- CDX2 (caudal type homeobox 2): ExTRI2; PMID 25918436
- CRKL (CRK like proto-oncogene, adaptor protein): ExTRI2 (2 up, 0 down); PMID 19472189, 20957523
- CS (citrate synthase): ExTRI2; PMID 38091832
- CTNNB1 (catenin beta 1): ExTRI2; PMID 26908355
- EGFR (epidermal growth factor receptor): ExTRI2 (3 up, 0 down); PMID 32291411
- EZR (ezrin): ExTRI2 (4 up, 1 down); PMID 26980013, 29253179, 32596350
- FBXO2 (F-box protein 2): ExTRI2; PMID 36609445
- HMGA2 (high mobility group AT-hook 2): ExTRI2 (2 up, 0 down); PMID 37237385
- HMGCR (3-hydroxy-3-methylglutaryl-CoA reductase): ExTRI2 (2 up, 0 down); PMID 31968646
- HOXD-AS2 (HOXD cluster antisense RNA 2): ExTRI2; PMID 37533602
- IGF1R (insulin like growth factor 1 receptor): ExTRI2; PMID 32007952
- IL10 (interleukin 10): ExTRI2; PMID 30038214
- ITGAM (integrin subunit alpha M): ExTRI2; PMID 31503345, 34621667
- ITGB6 (integrin subunit beta 6): ExTRI2; PMID 31503345, 34621667
- ITGBL1 (integrin subunit beta like 1): ExTRI2; PMID 37192621
- LOXL2 (lysyl oxidase like 2): ExTRI2; PMID 26980013
- MAP3K11 (mitogen-activated protein kinase kinase kinase 11): ExTRI2 (2 up, 0 down); PMID 19472189, 20957523
- MAP3K2 (mitogen-activated protein kinase kinase kinase 2): ExTRI2; PMID 34154424, 24847881, 26929412, 37976356, 33637115
- MET (MET proto-oncogene, receptor tyrosine kinase): ExTRI2 (4 up, 0 down); PMID 19321255, 23752591, 36116234
- MMP2 (matrix metallopeptidase 2): ExTRI2 (5 up, 0 down); PMID 30842588, 31441002, 37533602, 32705243
- MMP9 (matrix metallopeptidase 9): ExTRI2 (3 up, 0 down); PMID 28823269, 37534166, 32705243, 22819820
- MSTN (myostatin): ExTRI2 (2 up, 0 down); PMID 23752591
- MTHFD1L (methylenetetrahydrofolate dehydrogenase (NADP+ dependent) 1 like): ExTRI2; PMID 36330911
- MYC (MYC proto-oncogene, bHLH transcription factor): ExTRI2 (2 up, 1 down); PMID 19082926, 22819820, 26908355
- MYCN (MYCN proto-oncogene, bHLH transcription factor): ExTRI2 (2 up, 0 down); PMID 20957523, 19472189
- MYL9 (myosin light chain 9): ExTRI2 (4 up, 0 down); PMID 24189459, 30263847
- NUF2 (NUF2 component of NDC80 kinetochore complex): ExTRI2; PMID 33608495
- PARP16 (poly(ADP-ribose) polymerase family member 16): ExTRI2 (2 up, 0 down); PMID 33144524, 34094832
- PC (pyruvate carboxylase): ExTRI2; PMID 38091832
- PIK3CB (phosphatidylinositol-4,5-bisphosphate 3-kinase catalytic subunit beta): ExTRI2 (2 up, 0 down); PMID 19472189, 20957523
- POU5F1 (POU class 5 homeobox 1): ExTRI2; PMID 25918436
- PRDM9 (PR/SET domain 9): ExTRI2; PMID 25738358
- S1PR1 (sphingosine-1-phosphate receptor 1): ExTRI2 (2 up, 0 down); PMID 34301921, 34400616
- SDHC (succinate dehydrogenase complex subunit C): ExTRI2; PMID 38091832
- SLTM (SAFB like transcription modulator): ExTRI2; PMID 27612490, 37954147
- SNAI1 (snail family transcriptional repressor 1): ExTRI2 (3 up, 0 down); PMID 34621667, 37534166
- SNAI2 (snail family transcriptional repressor 2): ExTRI2 (2 up, 0 down); PMID 30646949
- SOX4 (SRY-box transcription factor 4): ExTRI2; PMID 37534166
- STAT1 (signal transducer and activator of transcription 1): ExTRI2 (2 up, 0 down); PMID 20957523, 19472189
- TERT (telomerase reverse transcriptase): ExTRI2; PMID 17363582
- TKT (transketolase): ExTRI2; PMID 35752610
- TWIST1 (twist family bHLH transcription factor 1): ExTRI2; PMID 33542221
- VIM (vimentin): ExTRI2 (2 up, 0 down); PMID 34621667, 37976356
- WNT10B (Wnt family member 10B): ExTRI2 (2 up, 0 down); PMID 16441421, 19472189, 20957523
- ZEB1 (zinc finger E-box binding homeobox 1): ExTRI2; PMID 37534166

Repressed targets (21):
- BAK1 (BCL2 antagonist/killer 1): ExTRI2; PMID 32705243
- BAX (BCL2 associated X, apoptosis regulator): ExTRI2; PMID 32705243
- BCL2L11 (BCL2 like 11): ExTRI2; PMID 32705243
- CD40LG (CD40 ligand): ExTRI2; PMID 31417652
- CDC25A (cell division cycle 25A): ExTRI2; PMID 31417652
- CDH1 (cadherin 1): ExTRI2 (0 up, 2 down); PMID 34621667
- CDKN2A (cyclin dependent kinase inhibitor 2A): ExTRI2 (0 up, 3 down); PMID 31417652, 18667426
- CDKN2B (cyclin dependent kinase inhibitor 2B): ExTRI2; PMID 31417652
- CDKN3 (cyclin dependent kinase inhibitor 3): ExTRI2; PMID 31417652
- CXCL10 (C-X-C motif chemokine ligand 10): ExTRI2; PMID 29348866
- CXCL11 (C-X-C motif chemokine ligand 11): ExTRI2; PMID 29348866
- CXCL9 (C-X-C motif chemokine ligand 9): ExTRI2; PMID 29348866
- EMP1 (epithelial membrane protein 1): ExTRI2 (0 up, 2 down); PMID 37386026
- GRIN1 (glutamate ionotropic receptor NMDA type subunit 1): ExTRI2 (0 up, 2 down); PMID 36609445, 31455858
- MAP3K7 (mitogen-activated protein kinase kinase kinase 7): ExTRI2; PMID 37943055
- MIR200C (microRNA 200c): ExTRI2; PMID 28789418
- PRDM2 (PR/SET domain 2): ExTRI2 (2 up, 3 down); PMID 24993551, 19472189, 20957523, 17963297
- RASSF1 (Ras association domain family member 1): ExTRI2; PMID 21450690
- TAP1 (transporter 1, ATP binding cassette subfamily B member): ExTRI2; PMID 29348866
- TP53 (tumor protein p53): ExTRI2; PMID 26328527, 31002112
- UHRF1 (ubiquitin like with PHD and ring finger domains 1): ExTRI2; PMID 37463106

Targets with no sign in the literature, given a positive sign by the database's default rules (31):
- ATM (ATM serine/threonine kinase): ExTRI2; PMID 35495117, 37954147
- BLM (BLM RecQ like helicase): ExTRI2; PMID 37954147
- BRCA2 (BRCA2 DNA repair associated): ExTRI2; PMID 37954147
- CASP3 (caspase 3): ExTRI2; PMID 31441002
- CCNB1 (cyclin B1): ExTRI2; PMID 37533602
- CCNE1 (cyclin E1): ExTRI2; PMID 37533602
- CHEK2 (checkpoint kinase 2): ExTRI2; PMID 37954147, 35495117
- CSDE1 (cold shock domain containing E1): ExTRI2; PMID 36724242
- ERBB2 (erb-b2 receptor tyrosine kinase 2): ExTRI2; PMID 34154424, 28639750, 33637115
- EREG (epiregulin): ExTRI2; PMID 33637115
- FLT1 (fms related receptor tyrosine kinase 1): ExTRI2; PMID 34154424, 18006819
- FN1 (fibronectin 1): ExTRI2; PMID 36116234
- FOXP3 (forkhead box P3): ExTRI2; PMID 25669152, 30038214
- GATA3 (GATA binding protein 3): ExTRI2; PMID 28781952
- IGFBP4 (insulin like growth factor binding protein 4): ExTRI2; PMID 36575438
- INMT (indolethylamine N-methyltransferase): ExTRI2; PMID 34587977
- KDR (kinase insert domain receptor): ExTRI2; PMID 33637115
- LAG3 (lymphocyte activating 3): ExTRI2; PMID 30038214
- LIG4 (DNA ligase 4): ExTRI2; PMID 38191478
- MTOR (mechanistic target of rapamycin kinase): ExTRI2; PMID 37954147
- MUL1 (mitochondrial E3 ubiquitin protein ligase 1): ExTRI2; PMID 36609445
- MYOG (myogenin): ExTRI2; PMID 31754141
- NHEJ1 (non-homologous end joining factor 1): ExTRI2; PMID 38191478
- NKX2-8 (NK2 homeobox 8): ExTRI2; PMID 15235609
- PGR (progesterone receptor): ExTRI2; PMID 24442343
- PPP3CA (protein phosphatase 3 catalytic subunit alpha): ExTRI2; PMID 30263847
- PRKAA1 (protein kinase AMP-activated catalytic subunit alpha 1): ExTRI2; PMID 37954147
- S100A6 (S100 calcium binding protein A6): ExTRI2; PMID 24442343
- SLC2A4 (solute carrier family 2 member 4): ExTRI2; PMID 24212773
- XRCC4 (X-ray repair cross complementing 4): ExTRI2; PMID 38191478
- YAP1 (Yes1 associated transcriptional regulator): ExTRI2; PMID 28781952

Regulator: SMYD3 (SET and MYND domain containing 3)
